# SF3A1
Organism: Homo sapiens
Identifier: Q15459
Protein name: Splicing factor 3A subunit 1

Regulation collected from pathway and interaction resources:
1. ATM (Serine-protein kinase ATM) acts on SF3A1 [SPIKE; PMID 17525332]
2. Binding partners, no direction known: GAS7 [DOMINO, SPIKE; PMID 16055720]; MAP1LC3C [SPIKE; PMID 20562859]; PRPF40A [HINT, IntAct, Lit-BM-17; PMID 16055720, 35271311, 22365833]; SF1 [HINT, IntAct, Lit-BM-17; PMID 26420826, 22365833]; SF3A2 [HINT, HPRD, IntAct, Lit-BM-17, SPIKE; PMID 11533230, 29360106, 30315277, 30975767, 32494006, 33243851, 35271311, 36797247, 37165190, 38196034, 38658629, 38778104, 17332742, 22365833, 30021884, 12234937]; SF3A3 [BioGRID, DIP, HINT, HPRD, IntAct, Lit-BM-17, SPIKE; PMID 11533230, 8022796, 17098193, 29360106, 29361316, 30315277, 30975767, 32494006, 33243851, 33961781, 35271311, 36797247, 37165190, 38196034, 38658629, 38778104, 22365833, 30021884, 16189514]; SMAD3 [HPRD, SPIKE; PMID 15527767]; TCERG1 [HINT, HPRD; PMID 16055720, 35271311, 15456888]; WBP4 [DOMINO, HINT, SPIKE; PMID 16055720, 28838205]; WWOX [DOMINO, SPIKE; PMID 16055720]

Intercellular roles and location: intracellular